rubusoside + UDP-alpha-D-glucose = stevioside + UDP + H(+)
Rhea reaction RHEA:61748

Left side:
- rubusoside: CHEBI:145021; formula C32H50O13, charge 0; SMILES C=C1C[C@@]23CC[C@H]4[C@@](C)(CCC[C@@]4(C)C(=O)O[C@@H]4O[C@H](CO)[C@@H](O)[C@H](O)[C@H]4O)[C@@H]2CC[C@]1(O[C@@H]1O[C@H](CO)[C@@H](O)[C@H](O)[C@H]1O)C3
- UDP-alpha-D-glucose [UDP-α-D-glucose(2−)]: CHEBI:58885; formula C15H22N2O17P2, charge -2; SMILES O=c1ccn([C@@H]2O[C@H](COP(=O)([O-])OP(=O)([O-])O[C@H]3O[C@H](CO)[C@@H](O)[C@H](O)[C@H]3O)[C@@H](O)[C@H]2O)c(=O)[nH]1
Right side:
- stevioside: CHEBI:9271; formula C38H60O18, charge 0; SMILES C=C1C[C@@]23CC[C@H]4[C@@](C)(CCC[C@@]4(C)C(=O)O[C@@H]4O[C@H](CO)[C@@H](O)[C@H](O)[C@H]4O)[C@@H]2CC[C@]1(O[C@@H]1O[C@H](CO)[C@@H](O)[C@H](O)[C@H]1O[C@@H]1O[C@H](CO)[C@@H](O)[C@H](O)[C@H]1O)C3
- UDP [UDP(3−)]: CHEBI:58223; formula C9H11N2O12P2, charge -3; SMILES O=c1ccn([C@@H]2O[C@H](COP(=O)([O-])OP(=O)([O-])[O-])[C@@H](O)[C@H]2O)c(=O)[nH]1
- H(+) [hydron]: CHEBI:15378; formula H, charge 1; SMILES [H+]
Reaction SMILES (left to right): [H][C@]12CC[C@]34CC(=C)[C@](O[C@@H]5O[C@H](CO)[C@@H](O)[C@H](O)[C@H]5O)(CC[C@@]3([H])[C@]1(C)CCC[C@@]2(C)C(=O)O[C@@H]1O[C@H](CO)[C@@H](O)[C@H](O)[C@H]1O)C4.O=C1C=CN([C@@H]2O[C@H](COP(=O)([O-])OP(=O)([O-])O[C@H]3O[C@H](CO)[C@@H](O)[C@H](O)[C@H]3O)[C@@H](O)[C@H]2O)C(=O)N1>>[H][C@]12CC[C@]34CC(=C)[C@](O[C@@H]5O[C@H](CO)[C@@H](O)[C@H](O)[C@H]5O[C@@H]5O[C@H](CO)[C@@H](O)[C@H](O)[C@H]5O)(CC[C@@]3([H])[C@]1(C)CCC[C@@]2(C)C(=O)O[C@@H]1O[C@H](CO)[C@@H](O)[C@H](O)[C@H]1O)C4.O=C1C=CN([C@@H]2O[C@H](COP(=O)([O-])OP(=O)([O-])[O-])[C@@H](O)[C@H]2O)C(=O)N1.[H+]
Status: approved, chemically balanced.
Cross-references: MetaCyc RXN-13515

Enzymes curated in Swiss-Prot (1 proteins, 1 organisms):
- Stevia rebaudiana (Stevia) (Eupatorium rebaudianum): UGT91D2, UDP-glycosyltransferase 91D2 (B3VI56; physiological direction left-to-right; experimental; PMID:27923373)

Literature: PMID:27923373
